# Ascovirus putative S1/P1 nuclease
KEGG ortholog K27253

Functional classification:
* KEGG Orthology (KO) > Not Included in Pathway or Brite > Unclassified: genetic information processing > Viral proteins
